klg
Organism: Drosophila melanogaster

Receptors in cell-cell communication lists:
1. klg: listed by FlyPhoneDB2; other; high rank; annotation